# Repotrectinib (JAN/USAN)
KEGG drug D11454
Also called: Augtyro (TN)

Properties:
- Formula: C18H18FN5O2
- Exact mass: 355.1445
- Mol weight: 355.37

Efficacy:
- Antineoplastic, Receptor tyrosine kinase inhibitor

Diseases:
- Non-small cell lung cancer (ROS1 positive)

Targets:
- ROS1* [HSA_VAR:6098v1]
- NTRK1 (TRKA)
- NTRK2 (TRKB)
- NTRK3 (TRKC)

Pathways of the targets:
- Neurotrophin signaling pathway (hsa04722)
- Pathways in cancer (hsa05200)

Networks:
- ERK signaling (cancer) (nt06210)
- Transcription (cancer) (nt06240)

Metabolism:
- Enzyme: CYP3A4

Class:
- Antineoplastic
- DG01918  Tyrosine kinase inhibitor
- DG01917  Receptor tyrosine kinase inhibitor
- Metabolizing enzyme substrate
- DG01633  CYP3A/CYP3A4 substrate
- DG02913  CYP3A4 substrate

Classification:
- Anatomical Therapeutic Chemical (ATC) classification > L ANTINEOPLASTIC AND IMMUNOMODULATING AGENTS > L01 ANTINEOPLASTIC AGENTS > L01E PROTEIN KINASE INHIBITORS > L01EX Other protein kinase inhibitors > L01EX28 Repotrectinib
- USP drug classification > Antineoplastics > Molecular Target Inhibitors > Multitargeted Kinase Inhibitors > Repotrectinib
- Therapeutic category of drugs in Japan > 4  Agents affecting cellular function > 42  Antineoplastics > 429  Miscellaneous > 4291  Other Antitumors
- Drug groups > Antineoplastic > DG01918  Tyrosine kinase inhibitor > DG01917  Receptor tyrosine kinase inhibitor
- Drug groups > Metabolizing enzyme substrate > DG01633  CYP3A/CYP3A4 substrate > DG02913  CYP3A4 substrate
- Target-based classification of drugs > Protein kinases > Receptor tyrosine kinases (RTK) > INSR family > ROS1* [HSA_VAR:6098v1]
- Target-based classification of drugs > Protein kinases > Receptor tyrosine kinases (RTK) > TRK family > NTRK1 (TRKA)
- Target-based classification of drugs > Protein kinases > Receptor tyrosine kinases (RTK) > TRK family > NTRK2 (TRKB)
- Target-based classification of drugs > Protein kinases > Receptor tyrosine kinases (RTK) > TRK family > NTRK3 (TRKC)
- New drug approvals in the USA [br08319.html] > New molecular entities and new therapeutic biological products
- New drug approvals in Europe [br08329.html] > European public assessment reports (EPAR) authorised medicine
- New drug approvals in Japan [br08318.html] > Drugs with new active ingredients
- New drug approvals in the USA, Europe and Japan [br08328.html] > Approval dates by FDA, EMA and PMDA
- Drug metabolizing enzymes and transporters [br08309.html] > Drug metabolizing enzymes
- Pharmacogenomic biomarkers [br08341.html] > Somatic variations in targeted cancer therapies

Comment:
- Therapeutic category: 4291
- ATC code: L01EX28
- Product: D11454<JP/US>

Cross-references:
- CAS: 1802220-02-5
- PubChem: 384585431
- PDB-CCD: 7GI[PDBj]
